# Ganglioside GalNAc-GM1(t18:0)

SwissLipids class SLM:000758498.
Synonyms: N-acetyl-beta-D-galactosaminyl-(1->4)-beta-D-galactosyl-(1->3)-N-acetyl-beta-D-galactosaminyl-(1->4)-[N-acetyl-alpha-neuraminosyl-(2->3)]-beta-D-galactosyl-(1->4)-beta-D-glucosyl-(1<->1')-ceramide(t18:0)(1-)
Parent class: N-acetyl-beta-D-galactosaminyl-(1->4)-beta-D-galactosyl-(1->3)-N-acetyl-beta-D-galactosaminyl-(1->4)-[N-acetyl-alpha-neuraminosyl-(2->3)]-beta-D-galactosyl-(1->4)-beta-D-glucosyl-(11')-ceramide(1-)
Formula: C64H110N4O37R
SMILES: [C@@]1(O[C@H]2[C@H]([C@H](O[C@H]([C@@H]2O)O[C@@H]3[C@H](O[C@@H](OC[C@@H]([C@@H]([C@@H](CCCCCCCCCCCCCC)O)O)NC(=O)*)[C@@H]([C@H]3O)O)CO)CO)O[C@H]4[C@@H]([C@H]([C@@H](O)[C@H](O4)CO)O[C@@H]5O[C@@H]([C@@H]([C@@H]([C@H]5O)O)O[C@H]6[C@@H]([C@H]([C@@H](O)[C@H](O6)CO)O)NC(C)=O)CO)NC(C)=O)(O[C@]([C@H](NC(=O)C)[C@H](C1)O)([C@@H]([C@H](O)CO)O)[H])C([O-])=O
ChEBI: CHEBI:141810
Lipid structures in the class: 85